Malonyl-CoA biosynthesis in Bacillus mycoides (strain KBAB4) (Bacillus weihenstephanensis)

Class: Lipid metabolism

Sub-pathway: malonyl-CoA from acetyl-CoA
Step 1 of 1: Acetyl-coenzyme A carboxylase carboxyl transferase subunit beta, gene accD (BcerKBAB4_4431), UniProt A9VJR3, EC 2.1.3.15
  N(6)-carboxybiotinyl-L-lysyl-[protein] + acetyl-CoA = N(6)-biotinyl-L-lysyl-[protein] + malonyl-CoA [RHEA:54728]
  Cofactors: Zn(2+)
  Location: Cytoplasm
  Function: Component of the acetyl coenzyme A carboxylase (ACC) complex. Biotin carboxylase (BC) catalyzes the carboxylation of biotin on its carrier protein (BCCP) and then the CO(2) group is transferred by the transcarboxylase to acetyl-CoA to form malonyl-CoA.
  Evidence for the pathway: by sequence model
